Component 1 Inhibitor Missense (Val480Met) Variant Is Associated With Gene Expression and Sepsis Development in Neonatal Lung Disease
Component 1 Inhibitor Missense (Val480Met) Variant Is Associated With Gene Expression and Sepsis Development in Neonatal Lung Disease. Enas F. Elngar, et al. Front Pediatr. 2022;10:779511. PMC9163386, F6

The consequence of the administration of C1INH therapeutic agents is predicted to ameliorate respiratory distress. Reversing the transcriptomic signature of the C1INH (SERPING1) gene was predicted to ameliorate the disease through multiple mechanisms and pathways. The data are retrieved from knowledge-based text mining using Ingenuity Pathway Analysis (IPA) software (Qiagen Co., USA). Red node: the manipulated gene; orange nodes: predicted to be upregulated; and blue nodes: predicted to be downregulated. IL, Interleukin; C, complement; F, clotting factor; KLKB1, Kallikrein B1; MASP1, mannose-associated serine protease 1; PLAT, Plasminogen Activator, Tissue Type; PLG, Plasminogen; TNF, tumor necrosis factor.

Candidate Homo sapiens genes, from OCR of the figure and alias matching: KLKB1, F11, F12, PLG, ELANE, C4B, C4A, MASP2, C1S, IL10, IL6, PLAT, TNF
